Olfr601 (MGI:MGI:3030435)
Organism: Mus musculus
Type: Gene Ontology causal activity model

Annotated activities:
- Or52s19 acts causally upstream of or within sensory perception of smell [PMID 14611657]
- Or52s19 acts causally upstream of or within G protein-coupled receptor signaling pathway [PMID 14611657]
- Or52s19 has olfactory receptor activity [PMID 14611657]
Other statements:
- Or52s19 (located in membrane) [PMID 14611657]